Caption: Proposed inhibition of the IL-6/STAT3 signalling pathway by cryptolepine. IL-6 interacts with IL-6R forming the IL-6/IL-6R complex. This complex then dimerises with GP130, a transmembrane protein, leading to the activation of the JAKs which in turn activate STAT3 via phosphorylation. The phosphorylated STAT3 (p-STAT3) homodimerise and translocate into the nucleus where the p-STAT3 dimers bind to the promoter regions of effector genes including, but not limited to, IL-23, c-Myc, Bcl-2 and HIF-1α. This study has demonstrated that cryptolepine suppresses the levels of p-STAT3 and IL-23 (indicated by red font and straight lines crossed at one end). CRYPT: Cryptolepine
Paper: Cryptolepine inhibits hepatocellular carcinoma growth through inhibiting interleukin-6/STAT3 signalling. Seth A. Domfeh, et al. BMC Complement Med Ther. 2021;21:161. PMC8170807, F5
Pathway figure: Cryptolepine inhibits hepatocellular carcinoma growth through inhibiting interleukin-6/STAT3 signalling
